MNXR187135: piperidine N-piperoyltransferase

Reaction: piperidine (MNXM4085) + (E,E)-piperoyl-CoA (MNXM4193) = CoA (MNXM727276)
Not balanced or not checked.
Compounds:
- piperidine (MNXM4085; chebi:589779), C5H12N, charge 1, SMILES C1CC[NH2+]CC1
- (E,E)-piperoyl-CoA (MNXM4193; chebi:57325), C33H40N7O19P3S, charge -4, SMILES CC(C)(COP(=O)([O-])OP(=O)([O-])OC[C@H]1O[C@@H](N2C=NC3=C2N=CN=C3N)[C@H](O)[C@@H]1OP(=O)([O-])[O-])[C@@H](O)C(=O)NCCC(=O)NCCSC(=O)/C=C/C=C/C1=CC2=C(C=C1)OCO2
- CoA (MNXM727276; chebi:57287), C21H32N7O16P3S, charge -4, SMILES CC(C)(COP(=O)([O-])OP(=O)([O-])OC[C@H]1O[C@@H](N2C=NC3=C2N=CN=C3N)[C@H](O)[C@@H]1OP(=O)([O-])[O-])[C@@H](O)C(=O)NCCC(=O)NCCS
EC numbers: 2.3.1.145 (piperidine N-piperoyltransferase)

The same reaction in each source database:
- ModelSEED rxn46883: Piperidine + (E,E)-Piperoyl-CoA = CoA + H+
